Pathway figure: MAPK regulated induction of cytokines in IL-33 stimulated ILC2s
Paper: p38 MAPK signalling regulates cytokine production in IL-33 stimulated Type 2 Innate Lymphoid cells. Tsvetana Petrova, et al. Sci Rep. 2020;10:3479. PMC7044202, F9
Automatic matches of the figure's words to Homo sapiens gene names (unchecked): IL33, ST2, PTEN, MYD88, MTOR

Caption: Model for MAPK regulated induction of cytokines in IL-33 stimulated ILC2s. Stimulation of ILC2s with IL-33 results in activation of the IL-33 receptor. This triggers formation of a Myddosome in which IRAK4 and then IRAK1/2 are recruited to MyD88 resulting in the activation of Traf6 and then Tak1. Tak1 activates the IKK complex, which phosphorylates p105 resulting in the activation of Tpl2, which in turn activates the ERK1/2 pathway. Tak1 also activates the p38 MAPK pathway leading to the activation of MK2 and 3. IL-33 also activates the mTOR pathway and MK2 and 3 promote activation of mTOR. The mechanism for this is unclear, but based on studies of Myd88 dependent signalling in macrophages could be due to MK2/3 promoting the generation of PIP3 at the plasma membrane. Both ERK1/2 and p38 promote the production of IL5, IL-6, IL-9, IL-13 and GM-CSF while MK2/3 and mTOR selectively drive IL-6 and IL-13 production.
